Heterotrimeric GPCR signaling pathway (through G alpha q, PLC beta and ERK cascade) ( GPCR signaling (G alpha q) ) (part 1 of 14)
Source: INOH, through Pathway Commons. Organism: Homo sapiens.
Pathway Commons derived these pairs by rule from the database's reactions. Any PMIDs belong to those reactions, and may not test the pair. Where INOH names a whole class, such as kinases, every member is listed, tested or not.

Network:
- Ca ++ affects PRKCA [PMID 8486706, 8903320, 9296496, 9398617, 11704645, 11940581 and 6 more]; PRKCB [PMID 8903320, 9296496, 10327068, 11704645, 12598525, 15905535]; PRKCD [PMID 11171046, 15541367]; PRKCE [PMID 21562303]; PRKCG [PMID 9296496, 15905535]; PRKCH, PRKCI, PRKCQ, PRKCZ.
- calcium(II) affects PRKCA, PRKCB, PRKCD, PRKCE, PRKCG, PRKCH, PRKCI, PRKCQ, PRKCZ.
- diglyceride affects PRKCA, PRKCB, PRKCG, PRKCH, PRKCI, PRKCZ [PMID 13678960]; PRKCD [PMID 11399424, 11749377, 13678960, 16216232, 16678913]; PRKCE [PMID 11749377, 13678960, 16678913]; PRKCQ [PMID 13678960, 15221855, 15343367].
- PRKCA changes the state of ARAF [PMID 8321321, 10341237, 10707049]; BRAF [PMID 1386920, 8321321, 9560161, 10341237, 10707049, 11278445 and 3 more]; RAF1 [PMID 1386920, 7935389, 8321321, 8349614, 8637718, 10341237 and 29 more].
- PRKCB changes the state of ARAF [PMID 8321321, 10341237, 10707049]; BRAF [PMID 1386920, 8321321, 9560161, 10341237, 10707049, 11278445 and 3 more]; RAF1 [PMID 1386920, 8321321, 10341237, 10707049, 11032808, 11237210 and 4 more].
- PRKCD changes the state of ARAF, BRAF [PMID 8321321, 10341237, 10707049, 16216232]; RAF1 [PMID 7925272, 7997267, 8321321, 9032297, 9148935, 9447970 and 10 more].
- Each of PRKCE, PRKCG, PRKCH, PRKCI, PRKCQ changes the state of ARAF, BRAF [PMID 8321321, 10341237, 10707049]; RAF1 [PMID 8321321, 10341237, 10707049, 11237210, 12843393, 13678960 and 1 more].
- PRKCZ changes the state of ARAF, BRAF [PMID 8321321, 10341237, 10707049]; RAF1 [PMID 8321321, 10341237, 10707049, 10891480, 11237210, 12551925 and 3 more].
- PRKCA controls phosphorylation of ARAF [PMID 8321321, 10341237, 10707049]; BRAF [PMID 1386920, 8321321, 9560161, 10341237, 10707049, 11278445 and 3 more]; RAF1 [PMID 1386920, 7935389, 8321321, 8349614, 8637718, 10341237 and 25 more].
- PRKCB controls phosphorylation of ARAF [PMID 8321321, 10341237, 10707049]; BRAF [PMID 1386920, 8321321, 9560161, 10341237, 10707049, 11278445 and 3 more]; RAF1 [PMID 1386920, 8321321, 10341237, 10707049, 11032808, 12917261].
- PRKCD controls phosphorylation of ARAF, BRAF, RAF1 [PMID 8321321, 10341237, 10707049, 16216232].
- Each of PRKCE, PRKCG, PRKCH, PRKCI, PRKCQ, PRKCZ controls phosphorylation of ARAF, BRAF, RAF1 [PMID 8321321, 10341237, 10707049].
- Found in complexes with one another: ADORA1, GNAQ, GNB3, GNGT2 [PMID 14734786].
- Found in complexes with one another: ADORA1, GNAQ, GNB5, GNGT2 [PMID 14734786].
- Found in complexes with one another: ADORA1, AGT [PMID 14734786].
- Found in complexes with one another: ADORA1, AREG [PMID 14734786].
- Found in complexes with one another: ADORA1, AVP [PMID 14734786].
- Found in complexes with one another: ADORA1, BDNF [PMID 14734786].
- Found in complexes with one another: ADORA1, BMP10 [PMID 14734786].
- Found in complexes with one another: ADORA1, BMP15 [PMID 14734786].
- Found in complexes with one another: ADORA1, BMP2 [PMID 14734786].
- Found in complexes with one another: ADORA1, BMP3 [PMID 14734786].
- Found in complexes with one another: ADORA1, BMP4 [PMID 14734786].
- Found in complexes with one another: ADORA1, BMP5 [PMID 14734786].
- Found in complexes with one another: ADORA1, BMP6 [PMID 14734786].
- Found in complexes with one another: ADORA1, BMP7 [PMID 14734786].
- Found in complexes with one another: ADORA1, BMP8B [PMID 14734786].
- Found in complexes with one another: ADORA1, BTC [PMID 14734786].
- Found in complexes with one another: ADORA1, CALCA [PMID 14734786].
- Found in complexes with one another: ADORA1, CALCB [PMID 14734786].
- Found in complexes with one another: ADORA1, CCK [PMID 14734786].
- Found in complexes with one another: ADORA1, CD40LG [PMID 14734786].
- Found in complexes with one another: ADORA1, CD80 [PMID 14734786].
- Found in complexes with one another: ADORA1, CD86 [PMID 14734786].
- Found in complexes with one another: ADORA1, CGA [PMID 14734786].
- Found in complexes with one another: ADORA1, CRH [PMID 14734786].
- Found in complexes with one another: ADORA1, CSF2 [PMID 14734786].
- Found in complexes with one another: ADORA1, CSF3 [PMID 14734786].
- Found in complexes with one another: ADORA1, CXCL8 [PMID 14734786].
- Found in complexes with one another: ADORA1, DBI [PMID 14734786].
- Found in complexes with one another: ADORA1, DHH [PMID 14734786].
- Found in complexes with one another: ADORA1, DLL1 [PMID 14734786].
- Found in complexes with one another: ADORA1, DLL3 [PMID 14734786].
- Found in complexes with one another: ADORA1, DLL4 [PMID 14734786].
- Found in complexes with one another: ADORA1, EDN1 [PMID 14734786].
- Found in complexes with one another: ADORA1, EDN2 [PMID 14734786].
- Found in complexes with one another: ADORA1, EDN3 [PMID 14734786].
- Found in complexes with one another: ADORA1, EGF [PMID 14734786].
- Found in complexes with one another: ADORA1, EPO [PMID 14734786].
- Found in complexes with one another: ADORA1, EREG [PMID 14734786].
- Found in complexes with one another: ADORA1, FASLG [PMID 14734786].
- Found in complexes with one another: ADORA1, FGF1 [PMID 14734786].
- Found in complexes with one another: ADORA1, FGF10 [PMID 14734786].
- Found in complexes with one another: ADORA1, FGF11 [PMID 14734786].
- Found in complexes with one another: ADORA1, FGF13 [PMID 14734786].
- Found in complexes with one another: ADORA1, FGF14 [PMID 14734786].
- Found in complexes with one another: ADORA1, FGF16 [PMID 14734786].
- Found in complexes with one another: ADORA1, FGF17 [PMID 14734786].
- Found in complexes with one another: ADORA1, FGF18 [PMID 14734786].
- Found in complexes with one another: ADORA1, FGF19 [PMID 14734786].
- Found in complexes with one another: ADORA1, FGF2 [PMID 14734786].
- Found in complexes with one another: ADORA1, FGF20 [PMID 14734786].
- Found in complexes with one another: ADORA1, FGF21 [PMID 14734786].
- Found in complexes with one another: ADORA1, FGF22 [PMID 14734786].
- Found in complexes with one another: ADORA1, FGF23 [PMID 14734786].
- Found in complexes with one another: ADORA1, FGF3 [PMID 14734786].
- Found in complexes with one another: ADORA1, FGF4 [PMID 14734786].
- Found in complexes with one another: ADORA1, FGF5 [PMID 14734786].
- Found in complexes with one another: ADORA1, FGF6 [PMID 14734786].
- Found in complexes with one another: ADORA1, FGF7 [PMID 14734786].
- Found in complexes with one another: ADORA1, FGF8 [PMID 14734786].
- Found in complexes with one another: ADORA1, FGF9 [PMID 14734786].
- Found in complexes with one another: ADORA1, FSHB [PMID 14734786].
- Found in complexes with one another: ADORA1, GAL [PMID 14734786].
- Found in complexes with one another: ADORA1, GAST [PMID 14734786].
- Found in complexes with one another: ADORA1, GCG [PMID 14734786].
- Found in complexes with one another: ADORA1, GDF10 [PMID 14734786].
- Found in complexes with one another: ADORA1, GDF11 [PMID 14734786].
- Found in complexes with one another: ADORA1, GDF2 [PMID 14734786].
- Found in complexes with one another: ADORA1, GDF3 [PMID 14734786].
- Found in complexes with one another: ADORA1, GDF5 [PMID 14734786].
- Found in complexes with one another: ADORA1, GDF6 [PMID 14734786].
- Found in complexes with one another: ADORA1, GDF7 [PMID 14734786].
- Found in complexes with one another: ADORA1, GDF9 [PMID 14734786].
- Found in complexes with one another: ADORA1, GDNF [PMID 14734786].
- Found in complexes with one another: ADORA1, GH1 [PMID 14734786].
- Found in complexes with one another: ADORA1, GHRH [PMID 14734786].
- Found in complexes with one another: ADORA1, GIP [PMID 14734786].
- Found in complexes with one another: ADORA1, GNRH1 [PMID 14734786].
- Found in complexes with one another: ADORA1, GRP [PMID 14734786].
- Found in complexes with one another: ADORA1, HBEGF [PMID 14734786].
- Found in complexes with one another: ADORA1, HGF [PMID 14734786].
- Found in complexes with one another: ADORA1, IFNA1 [PMID 14734786].
- Found in complexes with one another: ADORA1, IFNA10 [PMID 14734786].
- Found in complexes with one another: ADORA1, IFNA13 [PMID 14734786].
- Found in complexes with one another: ADORA1, IFNA14 [PMID 14734786].
- Found in complexes with one another: ADORA1, IFNA16 [PMID 14734786].
- Found in complexes with one another: ADORA1, IFNA17 [PMID 14734786].
- Found in complexes with one another: ADORA1, IFNA2 [PMID 14734786].
- Found in complexes with one another: ADORA1, IFNA21 [PMID 14734786].
- Found in complexes with one another: ADORA1, IFNA4 [PMID 14734786].
- Found in complexes with one another: ADORA1, IFNA5 [PMID 14734786].
- Found in complexes with one another: ADORA1, IFNA6 [PMID 14734786].
- Found in complexes with one another: ADORA1, IFNA7 [PMID 14734786].
- Found in complexes with one another: ADORA1, IFNA8 [PMID 14734786].
- Found in complexes with one another: ADORA1, IFNB1 [PMID 14734786].
- Found in complexes with one another: ADORA1, IFNG [PMID 14734786].
- Found in complexes with one another: ADORA1, IFNW1 [PMID 14734786].
- Found in complexes with one another: ADORA1, IGF1 [PMID 14734786].
- Found in complexes with one another: ADORA1, IGF2 [PMID 14734786].
- Found in complexes with one another: ADORA1, IHH [PMID 14734786].
- Found in complexes with one another: ADORA1, IL10 [PMID 14734786].
- Found in complexes with one another: ADORA1, IL11 [PMID 14734786].
- Found in complexes with one another: ADORA1, IL12A [PMID 14734786].
- Found in complexes with one another: ADORA1, IL12B [PMID 14734786].
- Found in complexes with one another: ADORA1, IL13 [PMID 14734786].
- Found in complexes with one another: ADORA1, IL15 [PMID 14734786].
- Found in complexes with one another: ADORA1, IL16 [PMID 14734786].
- Found in complexes with one another: ADORA1, IL17A [PMID 14734786].
- Found in complexes with one another: ADORA1, IL18 [PMID 14734786].
- Found in complexes with one another: ADORA1, IL1A [PMID 14734786].
- Found in complexes with one another: ADORA1, IL1B [PMID 14734786].
- Found in complexes with one another: ADORA1, IL3 [PMID 14734786].
- Found in complexes with one another: ADORA1, IL4 [PMID 14734786].
- Found in complexes with one another: ADORA1, IL5 [PMID 14734786].
- Found in complexes with one another: ADORA1, IL6 [PMID 14734786].
- Found in complexes with one another: ADORA1, IL7 [PMID 14734786].
- Found in complexes with one another: ADORA1, IL9 [PMID 14734786].
- Found in complexes with one another: ADORA1, INHA [PMID 14734786].
- Found in complexes with one another: ADORA1, INHBA [PMID 14734786].
- Found in complexes with one another: ADORA1, INHBB [PMID 14734786].
- Found in complexes with one another: ADORA1, INHBC [PMID 14734786].
- Found in complexes with one another: ADORA1, INHBE [PMID 14734786].
- Found in complexes with one another: ADORA1, INS [PMID 14734786].
- Found in complexes with one another: ADORA1, JAG1 [PMID 14734786].
- Found in complexes with one another: ADORA1, JAG2 [PMID 14734786].
- Found in complexes with one another: ADORA1, KITLG [PMID 14734786].
- Found in complexes with one another: ADORA1, KNG1 [PMID 14734786].
- Found in complexes with one another: ADORA1, LEP [PMID 14734786].
- Found in complexes with one another: ADORA1, LHB [PMID 14734786].
- Found in complexes with one another: ADORA1, LIF [PMID 14734786].
- Found in complexes with one another: ADORA1, LTA [PMID 14734786].
- Found in complexes with one another: ADORA1, MLN [PMID 14734786].
- Found in complexes with one another: ADORA1, MSTN [PMID 14734786].
- Found in complexes with one another: ADORA1, NDP [PMID 14734786].
- Found in complexes with one another: ADORA1, NGF [PMID 14734786].
- Found in complexes with one another: ADORA1, NODAL [PMID 14734786].
- Found in complexes with one another: ADORA1, NPPA [PMID 14734786].
- Found in complexes with one another: ADORA1, NPY [PMID 14734786].
- Found in complexes with one another: ADORA1, NRG1 [PMID 14734786].
- Found in complexes with one another: ADORA1, NRG2 [PMID 14734786].
- Found in complexes with one another: ADORA1, NRG3 [PMID 14734786].
- Found in complexes with one another: ADORA1, NRG4 [PMID 14734786].
- Found in complexes with one another: ADORA1, NTF3 [PMID 14734786].
- Found in complexes with one another: ADORA1, NTF4 [PMID 14734786].
- Found in complexes with one another: ADORA1, OXT [PMID 14734786].
- Found in complexes with one another: ADORA1, PDGFA [PMID 14734786].
- Found in complexes with one another: ADORA1, PDGFB [PMID 14734786].
- Found in complexes with one another: ADORA1, POMC [PMID 14734786].
- Found in complexes with one another: ADORA1, PPY [PMID 14734786].
- Found in complexes with one another: ADORA1, PRL [PMID 14734786].
- Found in complexes with one another: ADORA1, PRLH [PMID 14734786].
- Found in complexes with one another: ADORA1, PYY [PMID 14734786].
- Found in complexes with one another: ADORA1, SCT [PMID 14734786].
- Found in complexes with one another: ADORA1, SHH [PMID 14734786].
- Found in complexes with one another: ADORA1, SST [PMID 14734786].
- Found in complexes with one another: ADORA1, TAC1 [PMID 14734786].
- Found in complexes with one another: ADORA1, TAC3 [PMID 14734786].
- Found in complexes with one another: ADORA1, TGFA [PMID 14734786].
- Found in complexes with one another: ADORA1, TGFB1 [PMID 14734786].
- Found in complexes with one another: ADORA1, TGFB2 [PMID 14734786].
- Found in complexes with one another: ADORA1, TGFB3 [PMID 14734786].
- Found in complexes with one another: ADORA1, THPO [PMID 14734786].
- Found in complexes with one another: ADORA1, TNF [PMID 14734786].
- Found in complexes with one another: ADORA1, TNFSF10 [PMID 14734786].
- Found in complexes with one another: ADORA1, TRH [PMID 14734786].
- Found in complexes with one another: ADORA1, TSHB [PMID 14734786].
- Found in complexes with one another: ADORA1, TXLNA [PMID 14734786].
- Found in complexes with one another: ADORA1, VEGFA [PMID 14734786].
- Found in complexes with one another: ADORA1, VEGFB [PMID 14734786].
- Found in complexes with one another: ADORA1, VEGFC [PMID 14734786].
- Found in complexes with one another: ADORA1, VEGFD [PMID 14734786].
- Found in complexes with one another: ADORA1, VIP [PMID 14734786].
- Found in complexes with one another: ADORA1, WNT1 [PMID 14734786].
- Found in complexes with one another: ADORA1, WNT10A [PMID 14734786].
- Found in complexes with one another: ADORA1, WNT10B [PMID 14734786].
- Found in complexes with one another: ADORA1, WNT11 [PMID 14734786].
- Found in complexes with one another: ADORA1, WNT16 [PMID 14734786].
- Found in complexes with one another: ADORA1, WNT2 [PMID 14734786].
- Found in complexes with one another: ADORA1, WNT2B [PMID 14734786].
- Found in complexes with one another: ADORA1, WNT3 [PMID 14734786].
- Found in complexes with one another: ADORA1, WNT3A [PMID 14734786].
- Found in complexes with one another: ADORA1, WNT4 [PMID 14734786].
- Found in complexes with one another: ADORA1, WNT5A [PMID 14734786].
- Found in complexes with one another: ADORA1, WNT5B [PMID 14734786].
- Found in complexes with one another: ADORA1, WNT6 [PMID 14734786].
- Found in complexes with one another: ADORA1, WNT7A [PMID 14734786].
- Found in complexes with one another: ADORA1, WNT7B [PMID 14734786].
- Found in complexes with one another: ADORA1, WNT8A [PMID 14734786].
- Found in complexes with one another: ADORA1, WNT8B [PMID 14734786].
- Found in complexes with one another: ADORA1, WNT9A [PMID 14734786].
- Found in complexes with one another: ADORA1, WNT9B [PMID 14734786].
- Found in complexes with one another: ADORA2A, GNAQ, GNB3, GNGT2 [PMID 14734786].
- Found in complexes with one another: ADORA2A, GNB5 [PMID 14734786].
- Found in complexes with one another: ADORA2A, AGT [PMID 14734786].
- Found in complexes with one another: ADORA2A, AREG [PMID 14734786].
- Found in complexes with one another: ADORA2A, AVP [PMID 14734786].
- Found in complexes with one another: ADORA2A, BDNF [PMID 14734786].
- Found in complexes with one another: ADORA2A, BMP10 [PMID 14734786].
- Found in complexes with one another: ADORA2A, BMP15 [PMID 14734786].
- Found in complexes with one another: ADORA2A, BMP2 [PMID 14734786].
- Found in complexes with one another: ADORA2A, BMP3 [PMID 14734786].
- Found in complexes with one another: ADORA2A, BMP4 [PMID 14734786].
- Found in complexes with one another: ADORA2A, BMP5 [PMID 14734786].
- Found in complexes with one another: ADORA2A, BMP6 [PMID 14734786].
- Found in complexes with one another: ADORA2A, BMP7 [PMID 14734786].
- Found in complexes with one another: ADORA2A, BMP8B [PMID 14734786].
- Found in complexes with one another: ADORA2A, BTC [PMID 14734786].
- Found in complexes with one another: ADORA2A, CALCA [PMID 14734786].
- Found in complexes with one another: ADORA2A, CALCB [PMID 14734786].
- Found in complexes with one another: ADORA2A, CCK [PMID 14734786].
- Found in complexes with one another: ADORA2A, CD40LG [PMID 14734786].
- Found in complexes with one another: ADORA2A, CD80 [PMID 14734786].
- Found in complexes with one another: ADORA2A, CD86 [PMID 14734786].
- Found in complexes with one another: ADORA2A, CGA [PMID 14734786].
- Found in complexes with one another: ADORA2A, CRH [PMID 14734786].
- Found in complexes with one another: ADORA2A, CSF2 [PMID 14734786].
- Found in complexes with one another: ADORA2A, CSF3 [PMID 14734786].
- Found in complexes with one another: ADORA2A, CXCL8 [PMID 14734786].
- Found in complexes with one another: ADORA2A, DBI [PMID 14734786].
- Found in complexes with one another: ADORA2A, DHH [PMID 14734786].
- Found in complexes with one another: ADORA2A, DLL1 [PMID 14734786].
- Found in complexes with one another: ADORA2A, DLL3 [PMID 14734786].
- Found in complexes with one another: ADORA2A, DLL4 [PMID 14734786].
- Found in complexes with one another: ADORA2A, EDN1 [PMID 14734786].
- Found in complexes with one another: ADORA2A, EDN2 [PMID 14734786].
- Found in complexes with one another: ADORA2A, EDN3 [PMID 14734786].
- Found in complexes with one another: ADORA2A, EGF [PMID 14734786].
- Found in complexes with one another: ADORA2A, EPO [PMID 14734786].
- Found in complexes with one another: ADORA2A, EREG [PMID 14734786].
- Found in complexes with one another: ADORA2A, FASLG [PMID 14734786].
- Found in complexes with one another: ADORA2A, FGF1 [PMID 14734786].
- Found in complexes with one another: ADORA2A, FGF10 [PMID 14734786].
- Found in complexes with one another: ADORA2A, FGF11 [PMID 14734786].
- Found in complexes with one another: ADORA2A, FGF13 [PMID 14734786].
- Found in complexes with one another: ADORA2A, FGF14 [PMID 14734786].
- Found in complexes with one another: ADORA2A, FGF16 [PMID 14734786].
- Found in complexes with one another: ADORA2A, FGF17 [PMID 14734786].
- Found in complexes with one another: ADORA2A, FGF18 [PMID 14734786].
- Found in complexes with one another: ADORA2A, FGF19 [PMID 14734786].
- Found in complexes with one another: ADORA2A, FGF2 [PMID 14734786].
- Found in complexes with one another: ADORA2A, FGF20 [PMID 14734786].
- Found in complexes with one another: ADORA2A, FGF21 [PMID 14734786].
- Found in complexes with one another: ADORA2A, FGF22 [PMID 14734786].
- Found in complexes with one another: ADORA2A, FGF23 [PMID 14734786].
- Found in complexes with one another: ADORA2A, FGF3 [PMID 14734786].
- Found in complexes with one another: ADORA2A, FGF4 [PMID 14734786].
- Found in complexes with one another: ADORA2A, FGF5 [PMID 14734786].
- Found in complexes with one another: ADORA2A, FGF6 [PMID 14734786].
- Found in complexes with one another: ADORA2A, FGF7 [PMID 14734786].
- Found in complexes with one another: ADORA2A, FGF8 [PMID 14734786].
- Found in complexes with one another: ADORA2A, FGF9 [PMID 14734786].
- Found in complexes with one another: ADORA2A, FSHB [PMID 14734786].
- Found in complexes with one another: ADORA2A, GAL [PMID 14734786].
- Found in complexes with one another: ADORA2A, GAST [PMID 14734786].
- Found in complexes with one another: ADORA2A, GCG [PMID 14734786].
- Found in complexes with one another: ADORA2A, GDF10 [PMID 14734786].
- Found in complexes with one another: ADORA2A, GDF11 [PMID 14734786].
- Found in complexes with one another: ADORA2A, GDF2 [PMID 14734786].
- Found in complexes with one another: ADORA2A, GDF3 [PMID 14734786].
- Found in complexes with one another: ADORA2A, GDF5 [PMID 14734786].
- Found in complexes with one another: ADORA2A, GDF6 [PMID 14734786].
- Found in complexes with one another: ADORA2A, GDF7 [PMID 14734786].
- Found in complexes with one another: ADORA2A, GDF9 [PMID 14734786].
- Found in complexes with one another: ADORA2A, GDNF [PMID 14734786].
- Found in complexes with one another: ADORA2A, GH1 [PMID 14734786].
- Found in complexes with one another: ADORA2A, GHRH [PMID 14734786].
- Found in complexes with one another: ADORA2A, GIP [PMID 14734786].
- Found in complexes with one another: ADORA2A, GNRH1 [PMID 14734786].
- Found in complexes with one another: ADORA2A, GRP [PMID 14734786].
- Found in complexes with one another: ADORA2A, HBEGF [PMID 14734786].
- Found in complexes with one another: ADORA2A, HGF [PMID 14734786].
- Found in complexes with one another: ADORA2A, IFNA1 [PMID 14734786].
- Found in complexes with one another: ADORA2A, IFNA10 [PMID 14734786].
- Found in complexes with one another: ADORA2A, IFNA13 [PMID 14734786].
- Found in complexes with one another: ADORA2A, IFNA14 [PMID 14734786].
- Found in complexes with one another: ADORA2A, IFNA16 [PMID 14734786].
- Found in complexes with one another: ADORA2A, IFNA17 [PMID 14734786].
- Found in complexes with one another: ADORA2A, IFNA2 [PMID 14734786].
- Found in complexes with one another: ADORA2A, IFNA21 [PMID 14734786].
- Found in complexes with one another: ADORA2A, IFNA4 [PMID 14734786].
- Found in complexes with one another: ADORA2A, IFNA5 [PMID 14734786].
- Found in complexes with one another: ADORA2A, IFNA6 [PMID 14734786].
- Found in complexes with one another: ADORA2A, IFNA7 [PMID 14734786].
- Found in complexes with one another: ADORA2A, IFNA8 [PMID 14734786].
- Found in complexes with one another: ADORA2A, IFNB1 [PMID 14734786].
- Found in complexes with one another: ADORA2A, IFNG [PMID 14734786].
- Found in complexes with one another: ADORA2A, IFNW1 [PMID 14734786].
- Found in complexes with one another: ADORA2A, IGF1 [PMID 14734786].
- Found in complexes with one another: ADORA2A, IGF2 [PMID 14734786].
- Found in complexes with one another: ADORA2A, IHH [PMID 14734786].
- Found in complexes with one another: ADORA2A, IL10 [PMID 14734786].
- Found in complexes with one another: ADORA2A, IL11 [PMID 14734786].
- Found in complexes with one another: ADORA2A, IL12A [PMID 14734786].
- Found in complexes with one another: ADORA2A, IL12B [PMID 14734786].
- Found in complexes with one another: ADORA2A, IL13 [PMID 14734786].
- Found in complexes with one another: ADORA2A, IL15 [PMID 14734786].
- Found in complexes with one another: ADORA2A, IL16 [PMID 14734786].
- Found in complexes with one another: ADORA2A, IL17A [PMID 14734786].
- Found in complexes with one another: ADORA2A, IL18 [PMID 14734786].
- Found in complexes with one another: ADORA2A, IL1A [PMID 14734786].
- Found in complexes with one another: ADORA2A, IL1B [PMID 14734786].
- Found in complexes with one another: ADORA2A, IL3 [PMID 14734786].
- Found in complexes with one another: ADORA2A, IL4 [PMID 14734786].
- Found in complexes with one another: ADORA2A, IL5 [PMID 14734786].
- Found in complexes with one another: ADORA2A, IL6 [PMID 14734786].
- Found in complexes with one another: ADORA2A, IL7 [PMID 14734786].
- Found in complexes with one another: ADORA2A, IL9 [PMID 14734786].
- Found in complexes with one another: ADORA2A, INHA [PMID 14734786].
- Found in complexes with one another: ADORA2A, INHBA [PMID 14734786].
- Found in complexes with one another: ADORA2A, INHBB [PMID 14734786].
- Found in complexes with one another: ADORA2A, INHBC [PMID 14734786].
- Found in complexes with one another: ADORA2A, INHBE [PMID 14734786].
- Found in complexes with one another: ADORA2A, INS [PMID 14734786].
- Found in complexes with one another: ADORA2A, JAG1 [PMID 14734786].
- Found in complexes with one another: ADORA2A, JAG2 [PMID 14734786].
- Found in complexes with one another: ADORA2A, KITLG [PMID 14734786].
- Found in complexes with one another: ADORA2A, KNG1 [PMID 14734786].
- Found in complexes with one another: ADORA2A, LEP [PMID 14734786].
- Found in complexes with one another: ADORA2A, LHB [PMID 14734786].
- Found in complexes with one another: ADORA2A, LIF [PMID 14734786].
- Found in complexes with one another: ADORA2A, LTA [PMID 14734786].
- Found in complexes with one another: ADORA2A, MLN [PMID 14734786].
- Found in complexes with one another: ADORA2A, MSTN [PMID 14734786].
- Found in complexes with one another: ADORA2A, NDP [PMID 14734786].
- Found in complexes with one another: ADORA2A, NGF [PMID 14734786].
- Found in complexes with one another: ADORA2A, NODAL [PMID 14734786].
- Found in complexes with one another: ADORA2A, NPPA [PMID 14734786].
- Found in complexes with one another: ADORA2A, NPY [PMID 14734786].
- Found in complexes with one another: ADORA2A, NRG1 [PMID 14734786].
- Found in complexes with one another: ADORA2A, NRG2 [PMID 14734786].
- Found in complexes with one another: ADORA2A, NRG3 [PMID 14734786].
- Found in complexes with one another: ADORA2A, NRG4 [PMID 14734786].
- Found in complexes with one another: ADORA2A, NTF3 [PMID 14734786].
- Found in complexes with one another: ADORA2A, NTF4 [PMID 14734786].
- Found in complexes with one another: ADORA2A, OXT [PMID 14734786].
- Found in complexes with one another: ADORA2A, PDGFA [PMID 14734786].
- Found in complexes with one another: ADORA2A, PDGFB [PMID 14734786].
- Found in complexes with one another: ADORA2A, POMC [PMID 14734786].
- Found in complexes with one another: ADORA2A, PPY [PMID 14734786].
- Found in complexes with one another: ADORA2A, PRL [PMID 14734786].
- Found in complexes with one another: ADORA2A, PRLH [PMID 14734786].
- Found in complexes with one another: ADORA2A, PYY [PMID 14734786].
- Found in complexes with one another: ADORA2A, SCT [PMID 14734786].
- Found in complexes with one another: ADORA2A, SHH [PMID 14734786].
- Found in complexes with one another: ADORA2A, SST [PMID 14734786].
- Found in complexes with one another: ADORA2A, TAC1 [PMID 14734786].
- Found in complexes with one another: ADORA2A, TAC3 [PMID 14734786].
- Found in complexes with one another: ADORA2A, TGFA [PMID 14734786].
- Found in complexes with one another: ADORA2A, TGFB1 [PMID 14734786].
- Found in complexes with one another: ADORA2A, TGFB2 [PMID 14734786].
- Found in complexes with one another: ADORA2A, TGFB3 [PMID 14734786].
- Found in complexes with one another: ADORA2A, THPO [PMID 14734786].
- Found in complexes with one another: ADORA2A, TNF [PMID 14734786].
- Found in complexes with one another: ADORA2A, TNFSF10 [PMID 14734786].
- Found in complexes with one another: ADORA2A, TRH [PMID 14734786].
- Found in complexes with one another: ADORA2A, TSHB [PMID 14734786].
- Found in complexes with one another: ADORA2A, TXLNA [PMID 14734786].
- Found in complexes with one another: ADORA2A, VEGFA [PMID 14734786].
- Found in complexes with one another: ADORA2A, VEGFB [PMID 14734786].
- Found in complexes with one another: ADORA2A, VEGFC [PMID 14734786].
- Found in complexes with one another: ADORA2A, VEGFD [PMID 14734786].
- Found in complexes with one another: ADORA2A, VIP [PMID 14734786].
- Found in complexes with one another: ADORA2A, WNT1 [PMID 14734786].
- Found in complexes with one another: ADORA2A, WNT10A [PMID 14734786].
- Found in complexes with one another: ADORA2A, WNT10B [PMID 14734786].
- Found in complexes with one another: ADORA2A, WNT11 [PMID 14734786].
- Found in complexes with one another: ADORA2A, WNT16 [PMID 14734786].
- Found in complexes with one another: ADORA2A, WNT2 [PMID 14734786].
- Found in complexes with one another: ADORA2A, WNT2B [PMID 14734786].
- Found in complexes with one another: ADORA2A, WNT3 [PMID 14734786].
- Found in complexes with one another: ADORA2A, WNT3A [PMID 14734786].
- Found in complexes with one another: ADORA2A, WNT4 [PMID 14734786].
- Found in complexes with one another: ADORA2A, WNT5A [PMID 14734786].
- Found in complexes with one another: ADORA2A, WNT5B [PMID 14734786].
- Found in complexes with one another: ADORA2A, WNT6 [PMID 14734786].
- Found in complexes with one another: ADORA2A, WNT7A [PMID 14734786].
- Found in complexes with one another: ADORA2A, WNT7B [PMID 14734786].
- Found in complexes with one another: ADORA2A, WNT8A [PMID 14734786].
- Found in complexes with one another: ADORA2A, WNT8B [PMID 14734786].

Genes (235): ADORA1, ADORA2A, ADORA2B, AGT, AGTR1, AGTR2, ARAF, AREG, AVP, BDNF, BMP10, BMP15, BMP2, BMP3, BMP4, BMP5, BMP6, BMP7, BMP8B, BRAF, BTC, CALCA, CALCB, CCK, CD40LG, CD80, CD86, CGA, CRH, CSF2, CSF3, CXCL8, CXCR1, CXCR2, DBI, DHH, DLL1, DLL3, DLL4, DRD1, DRD2, DRD3, DRD4, DRD5, EDN1, EDN2, EDN3, EGF, EPO, EREG, FASLG, FGF1, FGF10, FGF11, FGF13, FGF14, FGF16, FGF17, FGF18, FGF19, FGF2, FGF20, FGF21, FGF22, FGF23, FGF3, FGF4, FGF5, FGF6, FGF7, FGF8, FGF9, FSHB, FZD1, FZD10, FZD2, FZD3, FZD4, FZD5, FZD6, FZD7, FZD8, FZD9, GAL, GAST, GCG, GDF10, GDF11, GDF2, GDF3, GDF5, GDF6, GDF7, GDF9, GDNF, GH1, GHRH, GIP, GNAQ, GNB3, GNB5, GNGT2, GNRH1, GRM1, GRM2, GRM3, GRM4, GRM5, GRM6, GRM7, GRM8, GRP, HBEGF, HGF, IFNA1, IFNA10, IFNA13, IFNA14, IFNA16, IFNA17, IFNA2, IFNA21, IFNA4, IFNA5, IFNA6, IFNA7, IFNA8, IFNB1, IFNG, IFNW1, IGF1, IGF2, IHH, IL10, IL11, IL12A, IL12B, IL13, IL15, IL16, IL17A, IL18, IL1A, IL1B, IL3, IL4, IL5, IL6, IL7, IL9, INHA, INHBA, INHBB, INHBC, INHBE, INS, JAG1, JAG2, KITLG, KNG1, LEP, LHB, LIF, LTA, MLN, MSTN, NDP, NGF, NODAL, NPPA, NPY, NRG1, NRG2, NRG3, NRG4, NTF3, NTF4, OXT, PDGFA, PDGFB, POMC, PPY, PRKCA, PRKCB, PRKCD, PRKCE, PRKCG, PRKCH, PRKCI, PRKCQ, PRKCZ, PRL, PRLH, PYY, RAF1, SCT, SHH, SMO, SST, TAC1, TAC3, TGFA, TGFB1, TGFB2, TGFB3, THPO, TNF, TNFSF10, TRH, TSHB, TXLNA, VEGFA, VEGFB, VEGFC, VEGFD, VIP, WNT1, WNT10A, WNT10B, WNT11, WNT16, WNT2, WNT2B, WNT3, WNT3A, WNT4, WNT5A, WNT5B, WNT6, WNT7A, WNT7B, WNT8A, WNT8B, WNT9A, WNT9B
Small molecules (3): Ca ++; calcium(II); diglyceride